Compound: Lactobacillic acid
KEGG compound C13838
Also called: 11R,12S-Methylene-octadecanoic acid

Properties
  Formula: C19H36O2
  Exact mass: 296.2715
  Mol weight: 296.4879

Classification
  Lipids > FA  Fatty acyls > FA01 Fatty Acids and Conjugates > FA0114 Carbocyclic fatty acids

Cross-references
  PubChem: 854083
  ChEBI: 34811
  LIPIDMAPS: LMFA01140001
  3DMET: B04600
  NIKKAJI: J13.562C
